Pathway: selenocysteinyl-tRNA(Sec) biosynthesis
Organism: Prochlorococcus marinus (strain MIT 9301)

Class: Aminoacyl-tRNA biosynthesis

Sub-pathway: L-seryl-tRNA(Sec) from L-serine and tRNA(Sec)
Step 1 of 1: Serine--tRNA ligase, gene serS (P9301_13891), UniProt A3PE37, EC 6.1.1.11
  tRNA(Ser) + L-serine + ATP = L-seryl-tRNA(Ser) + AMP + diphosphate + H(+) [RHEA:12292]
  tRNA(Sec) + L-serine + ATP = L-seryl-tRNA(Sec) + AMP + diphosphate + H(+) [RHEA:42580]
  Location: Cytoplasm
  Evidence for the pathway: by sequence model
